# L21_leader regulon

Organism: Thermotoga lettingae TMO
Source: RegPrecise 3
Regulator type: RNA regulatory element
Size: 5 genes in 1 operons
Method: comparative genomics reconstruction; positions are relative to the first gene's start codon

Regulated operons:
- rplU-ysxB-rpmA-rplM-rpsI. Element: AGTATTTACACAAGC... at -95 (score 23.8). Genes: rplU (Tlet_1979): LSU ribosomal protein L21p; ysxB (Tlet_1978): FIG139598: Potential ribosomal protein; rpmA (Tlet_1977): LSU ribosomal protein L27p; rplM (Tlet_1976): LSU ribosomal protein L13p (L13Ae); rpsI (Tlet_1975): SSU ribosomal protein S9p (S16e).

Biological process: Ribosome biogenesis
Regulator family: RF00559
Regulog: L21_leader - Thermotogales
